Reaction: H2O + N-Carbamoylputrescine <-> CO2 + NH3 + Putrescine (SABIO-RK)
Pathways: Arginine and proline metabolism; Metabolic pathways
KEGG Reaction: R01152
MetaNetX Reaction: MNXR96800
Rhea Reaction: 22286
MetaCyc Reaction: N-CARBAMOYLPUTRESCINE-AMIDASE-RXN

Arabidopsis thaliana: N-carbamoylputrescine amidase (EC 3.5.1.53), CPA (Q8VYF5). Source: Plant C-N hydrolases and the identification of a plant N-carbamoylputrescine amidohydrolase involved in polyamine biosynthesis (PMID 12435743).
  - N-Carbamoylputrescine + H2O => Putrescine + CO2 + NH3; rate law Hill Cooperativity; recombinant; pH 8, 30 °C; Hill coefficient(N-Carbamoylputrescine) 2.2, concentration(N-Carbamoylputrescine) 0 to 0.001 M, concentration(unknown compound) 0.001 mg/ml, Vmax 8.6e-05 katal g^-1, S_half(N-Carbamoylputrescine) 0.000135 M
Pseudomonas aeruginosa: N-carbamoylputrescine amidase (EC 3.5.1.53).
  - N-Carbamoylputrescine + H2O => Putrescine + NH3 + CO2; recombinant; Km(N-Carbamoylputrescine) 0.0005 ± 5e-05 M, kcat 3.3 ± 0.2 s^-1